C1d-C5a:C1b-*:C1c+C6a+O1a-C1c+C6a+O5a
KEGG reaction class RC00470 (atom-type changes at the reaction centre, the different atoms and the matched atoms)

## Substrate-product pairs
3-Methyl-2-oxobutanoic acid / alpha-Isopropylmalate

## Reactions
alpha-Isopropylmalate + CoA <=> Acetyl-CoA + 3-Methyl-2-oxobutanoic acid + H2O (R01213)

## Pathways
Valine, leucine and isoleucine biosynthesis (rn00290)
Metabolic pathways (rn01100)
Biosynthesis of secondary metabolites (rn01110)
2-Oxocarboxylic acid metabolism (rn01210)
Biosynthesis of amino acids (rn01230)

## Orthologs
2-isopropylmalate synthase [EC:2.3.3.13] (K01649)
